Carnitinyl-CoA (cpd15440) in ModelSEED biochemistry

formula C28H46N8O18P3S, charge -3, mass 908.0; SMILES CC(C)(COP(=O)([O-])OP(=O)([O-])OC[C@H]1O[C@@H](n2cnc3c(N)ncnc32)[C@H](O)[C@@H]1OP(=O)([O-])[O-])[C@@H](O)C(=O)NCCC(=O)NCCSC(=O)C[C@@H](O)C[N+](C)(C)C; InChIKey BBRISSLDTUHWKG-PVMHLSDZSA-K

Synonyms: (3R)-3-hydroxy-4-(trimethylamino)butanoyl-CoA; (R)-carnitinyl-CoA; L-Carnitinyl-CoA; L-carnitinyl-CoA; L-carnitinyl-CoA(3-); L-carnityl-CoA; R-carnitinyl-CoA(3-)

KEGG C20750; MetaCyc L-CARNITINYL-COA; ChEBI 60932; BiGG crncoa

Formed in:
- Carnitine + gamma-butyrobetainyl-CoA <=> gamma-butyrobetaine + Carnitinyl-CoA (rxn08254, EC 2.8.3.-, 2.8.3.21)
- ATP + CoA + Carnitine <=> ADP + Phosphate + Carnitinyl-CoA (rxn08255)
- ATP + CoA + Carnitine <=> PPi + AMP + Carnitinyl-CoA (rxn20027, EC 6.2.1.-, 6.2.1.48)
- Carnitine + crotonobetainyl-CoA <=> 4-(Trimethylammonio)but-2-enoate + Carnitinyl-CoA (rxn40390, EC 2.8.3.21)
Consumed in:
- Carnitinyl-CoA <=> D-carnitinyl-CoA (rxn08256, EC 5.-.-.-)
- crotonobetaine + Carnitinyl-CoA => Carnitine + crotonobetainyl-CoA (rxn08257)
- Carnitinyl-CoA <=> H2O + crotonobetainyl-CoA (rxn08258, EC 4.2.1.-, 4.2.1.149)
- H2O + Carnitinyl-CoA => CoA + H+ + Carnitine (rxn57729)